WNT5B: pathway-derived functional interactions
Reactome functional interaction network. Organism: Homo sapiens.

WNT5B acts on [catalysis] CTNNB1, DVL1, DVL2, DVL3.
WNT5B is acted on by [activation] TMED5.
WNT5B is acted on by [catalysis] PORCN.
WNT5B is functionally linked, without direction, to [same complex, shared input] FZD1, FZD10, FZD2, FZD3, FZD4, FZD5, FZD6, FZD7, FZD8, FZD9, LRP5, LRP6, WLS.
WNT5B is inhibited by (-) [inhibition] CER1, SFRP4.